Possible Homo sapiens genes, matched automatically to the figure's text: QPRT, CYP2E1, SULT1A1

Caption: A summary of the pathways of tryptophan metabolism. Serotonin, kynurenine, and indole pathways are three mainly metabolic pathways of tryptophan metabolism. A small fraction of free L-tryptophan is used for protein synthesis and the production of neurotransmitters such as serotonin and neuromodulators such as tryptamine. However, over 95% of free tryptophan is a substrate for the kynurenine pathway of tryptophan degradation, which generates several metabolites. Tryptophan is converted into various metabolites by the gut microorganism such as indole, tryptamine, ILA, indoleacrylic acid, IAld, IAA, IPA, indole-3-pyruvate and indole-3-acetaldehyde and may affect host physiology in numerous ways
Paper: Tryptophan metabolism as a target in gut microbiota, ageing and kidney disease. Hua Miao, et al. Int J Biol Sci. 2025;21(10). PMC12320236, F2
Pathway figure: Summary of the pathways of tryptophan metabolism
